Causal activity model. Organism: Danio rerio.

1. activity of alx1 [mutant phenotype: PMID 32914578]
   is causally upstream of or within embryonic cranial skeleton morphogenesis [mutant phenotype: PMID 32914578]

Gene products: alx1

Model: embryonic cranial skeleton morphogenesis enabled by alx1 (D. rerio)